BioModels BIOMD0000000759: den Breems2015 - macrophage in cancer

Organism: Homo sapiens
Publication: PMID 26551154
Annotated as: GO:0002418

The paper describes a model of re-polarisation of M2 and M1 macrophages and its role on cancer outcomes. Created by COPASI 4.25 (Build 207)
This model is described in the article: The re-polarisation of M2 and M1 macrophages and its role on cancer outcomes den Breems, Nicoline Y.; Eftimie, Raluca Journal of Theoretical Biology, 390, 23-39
Abstract: The anti-tumour and pro-tumour roles of Th1/Th2 immune cells and M1/M2 macrophages have been documented by numerous experimental studies. How- ever, it is still unknown how these immune cells interact with each other to control tumour dynamics. Here, we use a mathematical model for the inter- actions between mouse melanoma cells, Th2/Th1 cells and M2/M1 macro- phages, to investigate the unknown role of the re-polarisation between M1 and M2 macrophages on tumour growth. The results show that tumour growth is associated with a type-II immune response described by large num- bers of Th2 and M2 cells. Moreover, we show that: (i) the ratio k of the transition rates k12 (for the re-polarisation M1→M2) and k21 (for the re- polarisation M2→M1) is important in reducing tumour population, and (ii) the particular values of these transition rates control the delay in tumour growth and the final tumour size. We also perform a sensitivity analysis to investigate the effect of various model parameters on changes in the tumour cell population, and confirm that the ratio k alone and the ratio of M2 and M1 macrophage populations at earlier times (e.g., day 7), cannot always predict the final tumour size.

Compartments: tumor microenvironment (size 1) NCIT:C94498

Species
- Tn: initial 1000; CL:0001064. non-immunogenic tumor cell
- Ts: initial 1e+06; CL:0001064. immunogenic tumor cell
- M1: initial 100; NCIT:C156004. M1 macropahge
- M2: initial 100; NCIT:C123783. M2 macrophage
- Th1: initial 0; CL:0000545. Th1 helper cell
- Th2: initial 0; CL:0000546. Th2 helper cell

Reactions
1. Tn growth: (nothing) => Tn
   modifier: Ts (lowers the rate)
   rate = tumor_microenvironment * tumor_growth_1(Tn, Ts, bt, r)
   GO:0008283
2. Ts-Tn transition: Ts => Tn
   rate = tumor_microenvironment * ksn * Ts
   NCIT:C75958
3. Tn killing: Tn => (nothing)
   modifier: M1 (raises the rate)
   rate = tumor_microenvironment * kill_1(M1, Tn, dmn)
   GO:0006909
4. Tn stimulation: (nothing) => Tn
   modifier: M2 (raises the rate)
   rate = tumor_microenvironment * Tn_stim_1(M2, Tn, rmn)
   GO:0008283
5. Ts growth: (nothing) => Ts
   modifier: Tn (lowers the rate)
   rate = tumor_microenvironment * tumor_growth_2(Tn, Ts, bt, r)
   GO:0008283
6. Ts killing-M1: Ts => (nothing)
   modifier: M1 (raises the rate)
   rate = tumor_microenvironment * kill_2(M1, Ts, dms)
   GO:0006909
7. Ts killing-Th1: Ts => (nothing)
   modifier: Th1 (raises the rate)
   rate = tumor_microenvironment * kill_3(Th1, Ts, dts)
   GO:0002419
8. M1 growth: (nothing) => M1
   modifiers: Ts, Th1, M2
   rate = tumor_microenvironment * m_growth_1(M1, M2, Th1, Ts, am1, as, bm)
   GO:0008283
9. M1 death: M1 => (nothing)
   rate = tumor_microenvironment * dm1 * M1
   GO:0008219
10. M1-M2 transition: M1 => M2
   rate = tumor_microenvironment * M_transition_1(M1, M2, k12)
   NCIT:C75958
11. M2-M1 transition: M2 => M1
   rate = tumor_microenvironment * M_transition_2(M1, M2, k21)
   NCIT:C75958
12. M2 growth: (nothing) => M2
   modifiers: Tn (raises the rate), Th2 (raises the rate), M1 (lowers the rate)
   rate = tumor_microenvironment * m_growth_2(M1, M2, Th2, Tn, am2, an, bm)
   GO:0008283
13. M2 death: M2 => (nothing)
   rate = tumor_microenvironment * dm2 * M2
   GO:0008219
14. Th1 growth: (nothing) => Th1
   modifiers: M1 (raises the rate), Th2 (lowers the rate)
   rate = tumor_microenvironment * Th_growth_1(M1, Th1, Th2, bth, rh1)
   GO:0008283
15. Th1 death: Th1 => (nothing)
   rate = tumor_microenvironment * dh1 * Th1
   GO:0008219
16. Th1 stimulation: (nothing) => Th1
   modifier: M1 (raises the rate)
   rate = tumor_microenvironment * stim_Th_1(M1, ah1)
   GO:0008283
17. Th2 growth: (nothing) => Th2
   modifiers: M2 (raises the rate), Th1 (lowers the rate)
   rate = tumor_microenvironment * Th_growth_2(M2, Th1, Th2, bth, rh2)
   GO:0008283
18. Th2 death: Th2 => (nothing)
   rate = tumor_microenvironment * dh2 * Th2
   GO:0008219
19. Th2 stimulation: (nothing) => Th2
   modifier: M2 (raises the rate)
   rate = tumor_microenvironment * stim_Th_2(M2, ah2)
   GO:0008283

Rules and equations
- Tumor = Tn + Ts

Functions
- m_growth_2(M1, M2, Th2, Tn, am2, an, bm) = (an * Tn + am2 * Th2) * M2 * (1 - (M2 + M1) / bm)
- kill_1(M1, Tn, dmn) = dmn * M1 * Tn
- M_transition_1(M1, M2, k12) = k12 * M1 * M2
- M_transition_2(M1, M2, k21) = k21 * M2 * M1
- Th_growth_1(M1, Th1, Th2, bth, rh1) = rh1 * M1 * Th1 * (1 - (Th1 + Th2) / bth)
- Tn_stim_1(M2, Tn, rmn) = rmn * Tn * M2
- kill_2(M1, Ts, dms) = dms * M1 * Ts
- stim_Th_1(M1, ah1) = ah1 * M1
- Th_growth_2(M2, Th1, Th2, bth, rh2) = rh2 * M2 * Th2 * (1 - (Th2 + Th1) / bth)
- tumor_growth_2(Tn, Ts, bt, r) = r * Ts * (1 - (Ts + Tn) / bt)
- stim_Th_2(M2, ah2) = ah2 * M2
- kill_3(Th1, Ts, dts) = dts * Th1 * Ts
- tumor_growth_1(Tn, Ts, bt, r) = r * Tn * (1 - (Tn + Ts) / bt)
- m_growth_1(M1, M2, Th1, Ts, am1, as, bm) = (as * Ts + am1 * Th1) * M1 * (1 - (M1 + M2) / bm)

Parameters
r = 0.565 1/d; bt = 2e+09 1; ksn = 0.1 1/d; dmn = 2e-06 1/d; dms = 2e-06 1/d; rmn = 1e-07 1/d; dts = 5.3e-08 1/d; as = 1e-06 1/d; an = 5e-08 1/d; am1 = 5e-08 1/d; am2 = 5e-08 1/d; bm = 100000 1
dm1 = 0.2 1/d; dm2 = 0.2 1/d; k12 = 5e-05 1/d; k21 = 4e-05 1/d; ah1 = 0.008 1/d; ah2 = 0.008 1/d; rh1 = 9e-06 1/d; rh2 = 9e-06 1/d; dh1 = 0.05 1/d; dh2 = 0.05 1/d; bth = 1e+08 1